MNXR170934: reaction in the MetaNetX namespace

Reaction: a 5'-end triphospho-guanosine-ribonucleotide-tRNA(His) + H2O = a 5'-end phospho-guanosine-ribonucleotide-tRNA(His) + diphosphate
Not balanced or not checked.
Compounds:
- a 5'-end triphospho-guanosine-ribonucleotide-tRNA(His) (MNXM1090782; rheaG:13931)
- H2O (WATER; mnx:WATER), H2O, charge 0, SMILES [H]O[H]
- a 5'-end phospho-guanosine-ribonucleotide-tRNA(His) (MNXM1090997; rheaG:14917)
- diphosphate (MNXM11; chebi:33019), HO7P2, charge -3, SMILES [H]OP(=O)([O-])OP(=O)([O-])[O-]

The same reaction in each source database:
- Rhea 57524: a 5'-end triphospho-guanosine-ribonucleotide-tRNA(His) + H2O = a 5'-end phospho-guanosine-ribonucleotide-tRNA(His) + diphosphate + H(+)
